MNXR165745: amicoumacin 2-phosphate phosphohydrolase

Reaction: amicoumacin A + phosphate = amicoumacin A 2-phosphate + H2O
Mass and charge balanced.
EC numbers: 3.1.3.107 (amicoumacin phosphatase)

The same reaction in each source database:
- KEGG R12531 (amicoumacin 2-phosphate phosphohydrolase): Amicoumacin A 2-phosphate + H2O <=> Amicoumacin A + Orthophosphate
- MetaCyc RXN-20946: amicoumacin A 2-phosphate + H2O => amicoumacin A + phosphate
- Rhea 15593: amicoumacin A 2-phosphate + H2O = amicoumacin A + phosphate
